MNXR194591: reaction in the MetaNetX namespace

Reaction: UDP (MNXM1102128) + tomatidine 3-O-beta-D-glucopyranoside (MNXM1128553) + H(+) (MNXM1) = UDP-alpha-D-glucose (MNXM1364019) + tomatidine (MNXM727963)
Mass and charge balanced.
Compounds:
- UDP (MNXM1102128; chebi:58223), C9H11N2O12P2, charge -3, SMILES O=C1C=CN([C@@H]2O[C@H](COP(=O)([O-])OP(=O)([O-])[O-])[C@@H](O)[C@H]2O)C(=O)N1
- tomatidine 3-O-beta-D-glucopyranoside (MNXM1128553; chebi:166998), C33H56NO7, charge 1, SMILES C[C@H]1CC[C@]2([NH2+]C1)O[C@H]1C[C@H]3[C@@H]4CC[C@H]5C[C@@H](O[C@@H]6O[C@H](CO)[C@@H](O)[C@H](O)[C@H]6O)CC[C@]5(C)[C@H]4CC[C@]3(C)[C@H]1[C@@H]2C
- H(+) (MNXM1; mnx:PROTON), H, charge 1, SMILES [H+]
- UDP-alpha-D-glucose (MNXM1364019; chebi:58885), C15H22N2O17P2, charge -2, SMILES O=C1C=CN([C@@H]2O[C@H](COP(=O)([O-])OP(=O)([O-])O[C@H]3O[C@H](CO)[C@@H](O)[C@H](O)[C@H]3O)[C@@H](O)[C@H]2O)C(=O)N1
- tomatidine (MNXM727963; chebi:166999), C27H46NO2, charge 1, SMILES C[C@H]1CC[C@]2([NH2+]C1)O[C@H]1C[C@H]3[C@@H]4CC[C@H]5C[C@@H](O)CC[C@]5(C)[C@H]4CC[C@]3(C)[C@H]1[C@@H]2C

The same reaction in each source database:
- Rhea 66284: tomatidine + UDP-alpha-D-glucose = tomatidine 3-O-beta-D-glucopyranoside + UDP + H(+)
